KLF1 (KLF transcription factor 1)
Homo sapiens, TRRUST v2

Content: regulatory links found by sentence-based text mining and checked by hand

Targets, direction not stated (2):
- IL12B (interleukin 12B): PMID 14976188
- HBB (hemoglobin subunit beta): PMID 21539536
